Organism: Mus musculus

Ligands in cell-cell communication lists:
1. Rb1 (Retinoblastoma-associated protein): listed by Ding 2016

Receptor: Chek1
Protein name: Serine/threonine-protein kinase Chk1